Organism: Homo sapiens

Components:
ARID1A (AT-rich interactive domain-containing protein 1A, UniProt O14497)
ACTL6B (Actin-like protein 6B, UniProt O94805)
SMARCA2 (SWI/SNF-related matrix-associated actin-dependent regulator of chromatin subfamily A member 2, UniProt P51531)
ACTB (Actin, cytoplasmic 1, UniProt P60709)
SMARCB1 (SWI/SNF-related matrix-associated actin-dependent regulator of chromatin subfamily B member 1, UniProt Q12824)
SMARCD3 (SWI/SNF-related matrix-associated actin-dependent regulator of chromatin subfamily D member 3, UniProt Q6STE5)
SMARCC2 (SWI/SNF complex subunit SMARCC2, UniProt Q8TAQ2)
DPF1 (Zinc finger protein neuro-d4, UniProt Q92782)
DPF3 (Zinc finger protein DPF3, UniProt Q92784)
SMARCC1 (SWI/SNF complex subunit SMARCC1, UniProt Q92922)
SMARCE1 (SWI/SNF-related matrix-associated actin-dependent regulator of chromatin subfamily E member 1, UniProt Q969G3)
SMARCD1 (SWI/SNF-related matrix-associated actin-dependent regulator of chromatin subfamily D member 1, UniProt Q96GM5)

Disease: Coffin-Siris syndrome (CSS) [MONDO:0015452]: a rare congenital multi-systemic genetic disorder characterized by aplasia or hypoplasia of the distal phalanx or nail of the fifth digit, developmental delay, intellectual disability, coarse facial features, and other variable clinical manifestations.; Intellectual disability-sparse hair-brachydactyly syndrome [MONDO:0011053]: a very rare condition of unknown etiology consisting of short stature, hypotrichosis, brachydactyly with cone-shaped epiphyses, epilepsy and severe mental delay. After the initial delineation of this syndrome by Nicolaides and Baraitser in 1993, only five more patients were published in the literature up to now.; Cancer [MONDO:0004992]: a variety of mutations in several subunits can cause a wide range of cancers. Mutations in the BGM homologue BRG1 (P51532) are particularly linked to tumorigenesis.
EC: 3.6.4
PDB structures: 5gjk
Evidence: biological system reconstruction evidence based on inference from background scientific knowledge used in manual assertion (ECO:0005547)
References: PMID 11790558, PMID 18809673, PMID 23644491, PMID 11073988, PMID 9843504, PMID 28408647, PMID 10884406, PMID 9845365, PMID 12620226

Complex: Neuron-specific SWI/SNF ATP-dependent chromatin remodeling complex, ARID1A-SMARCA2 variant
Complex Portal accession: CPX-1202
Also called: neuron-specific BAF ATP-dependent chromatin remodeling complex; neuron-specific SWI/SNF ATP-dependent chromatin remodelling complex; neuron-specific Brahma complex; neuron-specific SWI/SNF complex; neuron-specific SWItch/Sucrose Non-Fermentable complex; neuron-specific BAF complex; neuron-specific BRG1-associated factors complex; neuron-specific BRM-associated factors complex; neuron-specific mSWI/SNF complex; nBAF complex

An ATP-dependent chromatin remodeling complex which is recruited to tissue- and lineage-specific promoters and enhancers of target genes and then alters chromatin structure. The precise process is undefined but the complex appears to reduce the superhelicity of the promoter region DNA around nucleosomes and may produce short DNA loops that are detached from the the nucleosomes, enabling access to the promoter region for a range of transcription factors and the pre-initiation complex (PIC). The complex also plays a role in double-strand break and nucleotide excision repair mechanisms and in the decatenation of newly replicated sister chromatids, a requirement for proper chromosome segregation during mitosis. Also targeted to chromatin by phosphatidylinositol-4,5-bisphosphate which promotes the complex binding to actin filaments. The complex additionally interacts with a range of nuclear receptors and the vitamin D receptor (VDR, P11473) via SMARCD subunits. The neuron-specific SWI/SNF complex is critical for the proliferation of post-mitotic neurons and regulates genes specific for dendritic growth by binding tightly with CREST (O75177). In this variant of the complex transcriptional repression is probably driven by the presence of the ARID1A subunit. During neural development a switch from a progenitor to a post-mitotic chromatin remodeling mechanism occurs as neurons exit the cell cycle and become committed to their adult state. This process requires a switch of two subunits: ACTL6A (O96019) is replaced by ACTL6B and PHF10 (Q8WUB8) replaced by DPF1 or DPF3 in neuron-specific SWI/SNF complexes. The SWI/SNF complexes have been reported as consisting of 8 to 14 subunits. It is likely that the two ATPases, SMARCA2/BRM (this complex) and SMARCA4/BRG1 (CPX-1216) do not co-occur in the same complex. SMARCD1 (BAF60A) and SMARCD3 (BAF60C) as well as DPF1 and DPF3 also may not co-occur. Mutations in several subunits affect tissue and developmental processes such as nervous system and cardiac development and maintenance of pluripotency resulting in tumorigenesis or the development of intellectual disorders.

Properties: MW approximately 2 MDa. May contain 2 instances of each subunit as calculated total MW for all subunits is approximately 1 MDa. While the complex is recruited to chromatin by lineage-specific transcription factors it also binds directly to the DNA via several of its subunits, such as ARID1A, SMARCB1 and SMARCE1. SMARCE1 also has DNA binding-bending activity. DPF3 specifically binds acetylated histones 3 and 4: H3K14ac, H3K9ac, H4K5ac, H4K8ac, H4K12ac and H4K16ac.

Gene Ontology: regulation of G1/S transition of mitotic cell cycle (GO:2000045); positive regulation of double-strand break repair (GO:2000781); regulation of nucleotide-excision repair (GO:2000819); nBAF complex (GO:0071565); chromatin remodeling (GO:0006338); double-stranded DNA binding (GO:0003690); ATPase activity (GO:0016887); chromatin (GO:0000785); regulation of mitotic metaphase/anaphase transition (GO:0030071); ATP binding (GO:0005524); DNA binding, bending (GO:0008301); phosphatidylinositol-4,5-bisphosphate binding (GO:0005546); positive regulation of cell differentiation (GO:0045597); regulation of transcription from RNA polymerase II promoter (GO:0006357); regulation of G0 to G1 transition (GO:0070316); ATPase-dependent chromatin remodeler activity (GO:0140658)